GBGT1 (globoside alpha-1,3-N-acetylgalactosaminyltransferase 1)
Signalling relations curated in SPIKE. Organism: Homo sapiens.

- Upstream: MYC inhibits (-) GBGT1 by transcription regulation. MYC putative target genes [Zeller 2006, PMID 17093053]
- Upstream: NFAT5 activates (+) GBGT1 by transcription regulation [Irarrazabal 2008, PMID 18056707]